Hydrogen sulfide biosynthesis in Methylobacterium nodulans (strain LMG 21967 / CNCM I-2342 / ORS 2060)

Class: Sulfur metabolism

Sub-pathway: sulfite from sulfate
Step 1 of 3: Sulfate adenylyltransferase subunit 2, gene cysD (Mnod_1800), UniProt B8IRX8, EC 2.7.7.4
  sulfate + ATP + H(+) = adenosine 5'-phosphosulfate + diphosphate [RHEA:18133]
  Evidence for the pathway: by sequence model

Sub-pathway: hydrogen sulfide from sulfite (NADPH route)
Step 1 of 1: Sulfite reductase [NADPH] hemoprotein beta-component, gene cysI (Mnod_1804), UniProt B8IRY2, EC 1.8.1.2
  hydrogen sulfide + 3 NADP(+) + 3 H2O = sulfite + 3 NADPH + 4 H(+) [RHEA:13801]
  Cofactors: siroheme, [4Fe-4S] cluster
  Function: Component of the sulfite reductase complex that catalyzes the 6-electron reduction of sulfite to sulfide. This is one of several activities required for the biosynthesis of L-cysteine from sulfate.
  Evidence for the pathway: by sequence model
